coproporphyrinogen I(4-) (Homo sapiens): relations recorded in HumanCyc
The pairs below are inferred automatically from reactions and complexes. Any citations are for those, not for the pair itself.

coproporphyrinogen I(4-) is produced from uroporphyrinogen I(8-) [PMID 6822570, 8644733, 9564029].